EC 3.2.1.132: chitosanase

Class: Hydrolases (EC 3.-.-.-) > Glycosylases (EC 3.2.-.-) > Glycosidases, i.e. enzymes hydrolyzing O- and S-glycosyl compounds (EC 3.2.1.-)
Reaction catalysed:
- Endohydrolysis of beta-(1->4)-linkages between D-glucosamine residues in a partly acetylated chitosan
Comments:
- A whole spectrum of chitosanases are now known that can hydrolyze various types of links in chitosan.
- The only constant property is the endohydrolysis of GlcN-GlcN links, which is common to all known chitosanases.
- One known chitosanase is limited to this link recognition, while the majority can also recognize GlcN-GlcNAc links or GlcNAc-GlcN links but not both.
- They also do not recognize GlcNAc-GlcNAc links in partly acetylated chitosan.

Swiss-Prot proteins (14 in 9 organisms):
- Aspergillus fumigatus (Neosartorya fumigata): csn (Q875I9)
- Aspergillus fumigatus (strain ATCC MYA-4609 / CBS 101355 / FGSC A1100 / Af293) (Neosartorya fumigata): csn (Q4WB37)
- Aspergillus oryzae (Yellow koji mold): csnB (Q8NK76), csnC (Q75R32), csn (Q9P961)
- Aspergillus oryzae (strain ATCC 42149 / RIB 40) (Yellow koji mold): csnB (Q2U1H5), csnC (Q2U5P1), csn (Q2U3M5)
- Bacillus subtilis (strain 168): csn (O07921)
- Morus alba (White mulberry): P86799, P86800
- Niallia circulans (Bacillus circulans): csn (P33673)
- Nocardioides sp. (strain N106): csn (P48846)
- Streptomyces sp. (strain N174): csn (P33665)
